Ortholog: epoxyqueuosine reductase
KEGG ortholog K09765
Symbol: queH
EC: 1.17.99.6

Reactions catalysed
- tRNA queuine + Acceptor + H2O <=> Epoxyqueuosine in tRNA + Reduced acceptor (R12500)

Functional classification
- KEGG Orthology (KO) > Brite Hierarchies > Protein families: genetic information processing > Transfer RNA biogenesis
- Enzymes > 1. Oxidoreductases > 1.17  Acting on CH or CH2 groups > 1.17.99  With unknown physiological acceptors > 1.17.99.6  epoxyqueuosine reductase
- Transfer RNA biogenesis > Prokaryotic type > tRNA modification factors > Other tRNA modification factors

Cross-references
- COG: COG1636
- GO: 0052693

References
- Zallot R et al. Identification of a Novel Epoxyqueuosine Reductase Family by Comparative Genomics. ACS Chem Biol 12:844-851 (2017) PMID:28128549
